Rationale of PD-1/PD-L1 inhibitors
Looking for the Optimal PD-1/PD-L1 Inhibitor in Cancer Treatment: A Comparison in Basic Structure, Function, and Clinical Practice. Yu Chen, et al. Front Immunol. 2020;11:1088. PMC7274131, F1

The rationale of PD-1/PD-L1 inhibitors. In tumor tissue, PD-1 interacts with PD-L1 or PD-L2 to mediate significant immune suppression. PD-1/PD-L1 inhibitors binds to corresponding target, thus blocking the PD-1/PD-L1 signaling pathway and markedly enhancing T cell function and the anti-tumor immunity.

Possible Homo sapiens genes, matched automatically to the figure's text: PDCD1, CD80, CD274, PDCD1LG2
